3-hydroxytetradecanoyl-CoA (cpd41270) in ModelSEED biochemistry

formula C35H58N7O18P3S, charge -4; SMILES CCCCCCCCCCCC(O)CC(=O)SCCNC(=O)CCNC(=O)[C@H](O)C(C)(C)COP(=O)([O-])OP(=O)([O-])OC[C@H]1O[C@@H](n2cnc3c(N)ncnc32)[C@H](O)[C@@H]1OP(=O)([O-])[O-]; InChIKey OXBHKMHNDGRDCZ-JIFARLPCSA-J

Synonyms: 3-hydroxymyristoyl-CoA(4-); 3-hydroxymyristoyl-coenzyme A(4-); 3-hydroxytetradecanoyl-coenzyme A(4-)

ChEBI 84198

Formed in:
- ATP + CoA + 3-hydroxy myristic acid <=> PPi + AMP + 3-hydroxytetradecanoyl-CoA (rxn51872)
Consumed in:
- 2 H+ + 2 Malonyl-CoA + 3-hydroxytetradecanoyl-CoA <=> 3 CoA + 2 CO2 + 4-hydroxy-6-(2-hydroxytridecyl)-pyran-2-one (rxn52167)